MNXR186050: reaction in the MetaNetX namespace

Reaction: Carboxylates (MNXM496984) + sn-glycero-3-phosphoethanolamine (MNXM734941) = 2-LYSOPHOSPHATIDYLETHANOLAMINES (MNXM728377) + H2O (WATER)
Not balanced or not checked.
Compounds:
- Carboxylates (MNXM496984; seedM:cpd26675), CHO2*, charge 0, SMILES [*]C(=O)O[H]
- sn-glycero-3-phosphoethanolamine (MNXM734941; chebi:143890), C5H14NO6P, charge 0, SMILES [NH3+]CCOP(=O)([O-])OC[C@H](O)CO
- 2-LYSOPHOSPHATIDYLETHANOLAMINES (MNXM728377; seedM:cpd21878), C6H13NO7P*, charge 0, SMILES [*]C(=O)OC[C@@H](O)COP(=O)([O-])OCC[NH3+]
- H2O (WATER; mnx:WATER), H2O, charge 0, SMILES [H]O[H]

The same reaction in each source database:
- ModelSEED rxn45005: H2O + 2-LYSOPHOSPHATIDYLETHANOLAMINES = H+ + Glycerophosphoethanolamine + Carboxylates
